Pathway figure: Mechanistic model of CDK12/13 antagonism enhancing antitumor immunity
Paper: CDK12/13 inactivation triggers STING-mediated antitumor immunity in preclinical models. Yi Bao, et al. J Clin Invest. 2025 Jul 22;135(18). PMC12435847, F7
Text mining of the figure suggests these Homo sapiens genes: CDK12, CDK13, CGAS, IRF3, JAK1, TYK2, STAT1, STAT2, IRF9, CXCL10

Caption: Schematic illustrating that inactivation of CDK12/13 promotes formation of TRCs and R-loops, leading to an increase in cytosolic DNA. This, in turn, activates the cGAS/STING pathway, which enhances cancer cell killing mediated by CD8+ T cells
